Li2021-MicroRNAs noncanonical feedback model (BioModels MODEL2301180001)

(I am not the first author of the paper who contributed to the experimental data, I did the modeling) Bistable switches and oscillators have long been considered key mechanisms underlying cell fate decisions and pattern formation in biology. Previous studies of these dynamical behaviors focused on regulatory networks with intuitive feedback loops. It was therefore unclear whether other common biochemical reactions can act as bistable switches or oscillators crucial for cellular and physiological dynamics. In this work, we used mass-action-based models to show that elementary production, degradation and binding reactions involving as few as two RNA species (e.g.an mRNA and a microRNA) can generate bistability and oscillation. We showed that both bistability and oscillation depend on cooperativity of two microRNA binding sites on the mRNA. We therefore termed our model the two-site mRNA-microRNA (MMI2) model. Remarkably, the network structure of the MMI2 model does not have any explicit feedback loop. We estimated that this simple reaction network is applicable to nearly half of human protein-coding genes. Using in vitro and in vivo experiments, we showed the function of a newly proposed MMI2-based switch in governing motor neuron lineage segregation in the spinal cord of mammalian embryos. Our findings reveal a previously underappreciated post-transcriptional mechanism that may have widespread functions in cell fate decisions, oscillatory cell dynamics and tissue patterning. Furthermore, our results challenge the long-standing idea of using intuitive feedback loops to explain bistability and oscillation. In addition to its significance in biology, the MMI2 model enables nontrivial mathematical analysis due to its simplicity. Using algebraic geometry and chemical reaction network theory, we obtained key conditions for bistability of the MMI2 model. These conditions include an inequality that reveals to a hidden feedback loop arising from regulated degradation. For these reasons, we expect that our model will not only provide useful insights into a wide range of problems in cell and developmental biology, but also enable new analytical approaches in systems biology and mathematical biology.
Publication: MicroRNA governs bistable cell differentiation and lineage segregation via a noncanonical feedback. | Li CJ, Liau ES, Lee YH, Huang YZ, Liu Z, Willems A, Garside V, McGlinn E, Chen JA, Hong T | Molecular systems biology , 4/ 2021 , Volume 17 , Issue 4 , pages: e9945 , PubMed ID: 33890404 | Molecular and Cell Biology, Taiwan International Graduate Program, Academia Sinica and Graduate Institute of Life Science, National Defense Medical Center, Taipei, Taiwan. | Positive feedback driven by transcriptional regulation has long been considered a key mechanism underlying cell lineage segregation during embryogenesis. Using the developing spinal cord as a paradigm, we found that canonical, transcription-driven feedback cannot explain robust lineage segregation of motor neuron subtypes marked by two cardinal factors, Hoxa5 and Hoxc8. We propose a feedback mechanism involving elementary microRNA-mRNA reaction circuits that differ from known feedback loop-like structures. Strikingly, we show that a wide range of biologically plausible post-transcriptional regulatory parameters are sufficient to generate bistable switches, a hallmark of positive feedback. Through mathematical analysis, we explain intuitively the hidden source of this feedback. Using embryonic stem cell differentiation and mouse genetics, we corroborate that microRNA-mRNA circuits govern tissue boundaries and hysteresis upon motor neuron differentiation with respect to transient morphogen signals. Our findings reveal a previously underappreciated feedback mechanism that may have widespread functions in cell fate decisions and tissue patterning.

Format: SBML (L3V1)